Organism: Pseudomonas aeruginosa PAO1
Location: Cytoplasmic
General function: phosphorelay signal transduction system, regulation of transcription, DNA-templated
Specific function: phosphorelay response regulator activity, DNA binding, sequence-specific DNA binding transcription factor activity

Protein: response regulator ErbR glycerol metabolism activator; response regulator AgmR (erbR, PA1978); also called agmR